ZNF519: pathway-derived functional interactions
Reactome functional interaction network. Organism: Homo sapiens.

ZNF519 is acted on by [expression control] NFYA, NFYB, PBX3.